PTPN11 (protein tyrosine phosphatase, non-receptor type 11)
Signalling relations curated in SPIKE. Organism: Homo sapiens.

- Upstream: MAPK3 inhibits (-) PTPN11 by phosphorylation [Peraldi 1994, PMID 8197172]
- Upstream: ABL1 regulates (effect not stated) PTPN11 by phosphorylation [ 0, PMID 8195176] [Colicelli 2010, PMID 20841568]
- Upstream: GRB2 regulates (effect not stated) PTPN11. Extracted automatically from Kegg XML filespath:hsa04630
- Upstream: JAK regulates (effect not stated) PTPN11 by phosphorylation. Extracted automatically from Kegg XML filespath:hsa04630
- Downstream: PTPN11 inhibits (-) EGFR by dephosphorylation [Peraldi 1994, PMID 8197172]
- Downstream: PTPN11 inhibits (-) PXN by dephosphorylation [Ren 2004, PMID 14665621]
- Downstream: PTPN11 activates (+) TERT by dephosphorylation [Lukosz 2009, PMID 19737086]
- Downstream: PTPN11 inhibits (-) PTK2B by dephosphorylation [Chauhan 2000, PMID 10880513]
- Downstream: PTPN11 inhibits (-) STAT5B by dephosphorylation [Yu 2000, PMID 10617656]
- Downstream: PTPN11 inhibits (-) GAB2 by dephosphorylation [Nishida 1999, PMID 10068651]
- Downstream: PTPN11 inhibits (-) CSF2RB by dephosphorylation [Bone 1997, PMID 9162089]
- Downstream: PTPN11 inhibits (-) STAT5A by dephosphorylation [Paling 2002, PMID 12220225]
- Interacts with: FYN (IP) [PMID 16713569]; PDGFRA (IP) [PMID 16189514]; CEACAM1 (IP) [PMID 16189514]; PTK2B [PMID 10880513]; SOS1 [PMID 9344843]; PDGFRB (IP) [PMID 16189514]; FRS2 (IP) [PMID 12974390, 16189514]; CHUK [PMID 11136824]; CBL [PMID 18519587]; SLAMF1 (IP) [PMID 16189514]; SHC1 (IP) [PMID 16189514]; LAIR1 (IP) [PMID 16189514]; ERBB2 [PMID 16273093]; CAT (IP) [PMID 15556604]; SOCS3 [PMID 11356008]; CCKBR (IP) [PMID 16963136]; TNFRSF1A (IP) [PMID 16189514]; TIE1 (IP) [PMID 16189514]; STAT3 (IP) [PMID 12040451, 16189514]; STAT5A (IP) [PMID 16189514]; ERBB4 [PMID 16729043]; IFNAR1 (IP) [PMID 16189514]; PILRB [PMID 11812650]; PIK3R2 [PMID 9660791]; IL6ST [PMID 9632795]
- Interacts with: CAV1 (IP) [PMID 12176037, 16189514]; INPP5D [PMID 9110989]; CSF2RB [PMID 9162089]; EGFR [PMID 7673163, 16273093]; IRS1 [PMID 11788580]; GAREM1 [PMID 19509291]; DDR1 (IP) [PMID 16337946]; SIRPA [PMID 12483539]; CRKL [PMID 9344843]; PTK2 (IP) [PMID 16189514]; LCK (IP) [PMID 16189514]; MPZL1 (IP) [PMID 9792637, 16189514]; KIT [PMID 9528781]; SIT1 [PMID 10209036]; GRB2 (IP) [PMID 7522233, 7523381, 12577067, 16189514]; PIK3R1 [PMID 9660791]; GAB1 (Y2H) [PMID 9632795, 11323411, 17145710]; CD33 (IP) [PMID 16189514]; PXN (IP) [PMID 14665621]; GAB2 (Y2H) [PMID 9885561, 17145710]; MET (IP) [PMID 18579758]